# Irf1-Irf8 complex

Organism: Mus musculus
Source: CORUM
Purification: coimmunoprecipitation
Reference: PMID 12429737

Subunits (2):
- Irf8 (interferon regulatory factor 8): Interferon regulatory factor 8
- Irf1 (interferon regulatory factor 1): Interferon regulatory factor 1

Synonyms: Irf1-Icsbp complex
Functions: regulation of nitric-oxide synthase biosynthetic process
